RHEA:87211: Isomerases; Racemases and epimerases; Acting on hydroxy acids and derivatives

Enzyme classification: EC 5.1.2.8, Isomerases; Racemases and epimerases; Acting on hydroxy acids and derivatives
Equation: (1S)-(2-amino-1-hydroxyethyl)phosphonate = (1R)-(2-amino-1-hydroxyethyl)phosphonate
Participants:
- (1S)-(2-amino-1-hydroxyethyl)phosphonate: CHEBI:747448; formula C2H8NO4P, charge 0
- (1R)-(2-amino-1-hydroxyethyl)phosphonate: CHEBI:141612; formula C2H8NO4P, charge 0; SMILES [NH3+]C[C@H](O)P(=O)([O-])O
Status: approved, chemically balanced.
Cross-references: MetaCyc RXN-25584

Literature: PMID:40384479
